Decrease, Calcium currents leads to Decrease, Calcium binding to Troponin C
Key event relationship 1756, AOP-Wiki
Upstream event: Decrease, Calcium currents
Downstream event: Decrease, Calcium binding to Troponin C

Part of:
- L-type calcium channel blockade leading to heart failure via decrease in cardiac contractility (AOP 261)